Relations of Homo sapiens ANAPC1P2 in Comparative Toxicogenomics Database, through Pathway Commons

ANAPC1P2 is affected by acrylamide [PMID 32763439]; benzo[a]pyrene [PMID 27901495].